hydrochlorothiazide, lisinopril drug combination
Homo sapiens, Comparative Toxicogenomics Database, MeSH C091365

Effects on cell and tissue processes:
- hydrochlorothiazide, lisinopril drug combination results in decreased regulation of blood pressure, in Cardiovascular System (PMID 9388035)
